Biotin biosynthesis in Salmonella paratyphi A (strain ATCC 9150 / SARB42)

Class: Cofactor biosynthesis

Member: 8-amino-7-oxononanoate synthase, gene bioF (SPA1957), UniProt Q5PG49, EC 2.3.1.47
  6-carboxyhexanoyl-[ACP] + L-alanine + H(+) = (8S)-8-amino-7-oxononanoate + holo-[ACP] + CO2 [RHEA:42288]
  Cofactors: pyridoxal 5'-phosphate
  Function: Catalyzes the decarboxylative condensation of pimeloyl-[acyl-carrier protein] and L-alanine to produce 8-amino-7-oxononanoate (AON), [acyl-carrier protein], and carbon dioxide.
  Evidence for the pathway: by sequence model
Member: Pimeloyl-[acyl-carrier protein] methyl ester esterase, gene bioH (SPA3374), UniProt Q5PLY8, EC 3.1.1.85
  6-carboxyhexanoyl-[ACP] methyl ester + H2O = 6-carboxyhexanoyl-[ACP] + methanol + H(+) [RHEA:42700]
  Location: Cytoplasm
  Function: The physiological role of BioH is to remove the methyl group introduced by BioC when the pimeloyl moiety is complete. It allows to synthesize pimeloyl-ACP via the fatty acid synthetic pathway through the hydrolysis of the ester bonds of pimeloyl-ACP esters.
  Evidence for the pathway: by sequence model

Sub-pathway: biotin from 7,8-diaminononanoate
Step 2 of 2: Biotin synthase, gene bioB (SPA1958), UniProt Q5PG48, EC 2.8.1.6
  (4R,5S)-dethiobiotin + (sulfur carrier)-SH + 2 reduced [2Fe-2S]-[ferredoxin] + 2 S-adenosyl-L-methionine = (sulfur carrier)-H + biotin + 2 5'-deoxyadenosine + 2 L-methionine + 2 oxidized [2Fe-2S]-[ferredoxin] [RHEA:22060]
  Cofactors: [4Fe-4S] cluster, [2Fe-2S] cluster
  Evidence for the pathway: by sequence model
